A compound

Properties:
* Formula: C10H13NO2
* Exact mass: 179.0946
* Mol weight: 179.22

Reactions:
* this compound + 2 Oxygen + 2 NADPH + 2 H+ <=> 3-Phenylpropionaldoxim + 2 NADP+ + CO2 + 3 H2O (R08655, EC 1.14.13.-)
* L-Phenylalanine <=> this compound (R08690)
* 2-Oxo-4-phenylbutyric acid + L-Amino acid <=> this compound + 2-Oxo acid (R10503, EC 2.6.1.-)

Pathways:
* Phenylalanine, tyrosine and tryptophan biosynthesis (map00400)
* Metabolic pathways (map01100)
* Biosynthesis of secondary metabolites (map01110)
* 2-Oxocarboxylic acid metabolism (map01210)

Name of this compound: L-Homophenylalanine
KEGG compound C17235

Cross-references:
* CAS: 943-73-7
* PubChem: 96023643
* ChEBI: 43103
* PDB-CCD: HPE[PDBj]
* J-GLOBAL: J80.035J
